Relations of Homo sapiens CFAP54 in Comparative Toxicogenomics Database, through Pathway Commons

CFAP54 is affected by 2-palmitoylglycerol [PMID 37199045]; Arsenic [PMID 25304211]; FR900359 [PMID 37730182]; aflatoxin B1 [PMID 27153756]; caffeine [PMID 35688186]; sodium arsenite [PMID 25879800].